# Gambiriin B3
KEGG compound C17777

[Properties]
  Formula: C30H26O11
  Exact mass: 562.1475
  Mol weight: 562.52

[Cross-references]
  PubChem: 96024096
  KNApSAcK: C00008933
